Transport systems of one family in the Transporter Classification Database ().

Encapsulin nanocompartment cargo protein EncC of 130 aas.
Example: Encapsulin of Myxococcus xanthus
Protein: encC (Q1D3Y8) - Encapsulin nanocompartment cargo protein EncC - Myxococcus xanthus (strain DK1622) - Encapsulin nanocompartment

Encapsulin B, EncB, of 158 aas and 0 TMSs.
Example: EncB of Myxococcus xanthus
Protein: encB (Q1D6H3) - Encapsulin nanocompartment cargo protein EncB - Myxococcus xanthus (strain DK1622) - Encapsulin nanocompartment

Ferritin-like-encapsulin shell fusion protein, EncP1, of 345 aas is a fusion of the shell and cargo protein of a type 1 encapsulin nanocompartment (Akita et al. 2007). The nanocompartment is probably involved in iron storage. Expression in E. coli generates spherical particles about 30 nm in diameter (Namba et al. 2005). The purified N-terminus has ferroxidase activity (He et al. 2019).
Example: Encapsulin of Pyrococcus furiosus
Protein: enc (Q8U1L4) - Ferritin-like-encapsulin shell fusion protein - Pyrococcus furiosus (strain ATCC 43587 / DSM 3638 / JCM 8422 / Vc1) - Encapsulin nanocompartment

Encapsulated ferritin-like protein, Fer, of 131 aas and a moderately hydrophilic character throughout its sequence. It may function in iron transport and storage.
Example: Fer of Haliangium ochraceum
Substrates: iron atom
Protein: fer (D0LZ73) - Encapsulated ferritin-like protein - Haliangium ochraceum (strain DSM 14365 / JCM 11303 / SMP-2) - Encapsulin nanocompartment

Type 1 encapsulin shell protein of 287 aas, EncA. This protein has the viral capsid protein, HK97-fold.
Example: EncA of Myxococcus xanthus
Protein: encA (Q1D6H4) - Type 1 encapsulin shell protein EncA - Myxococcus xanthus (strain DK1622) - Encapsulin nanocompartment

Protein: DAK04621.1

Protein: XYS39088.1

Protein: wp_193803229.1

Protein: WP_371717075.1

Protein: BGT34682.1

Protein: WP_149528352.1

Protein: RPJ53155.1

Protein: MCW5678450.1

Protein: MEE8599210.1

Protein: MHY6096854.1

Protein: WP_050049741.1

Protein: WP_283839044.1

The entry described above is The Bacterial/Archaeal Nanocompartment Encapsulin Shell Protein2 (BANC-SP2) Family (TC 1.S.7).